Organism: Homo sapiens
Source: OmniPath curated transcription factor targets

Targets, with the resources that list them (4):
- FOS (Fos proto-oncogene, AP-1 transcription factor subunit): KEGG
- NFKB1 (nuclear factor kappa B subunit 1): KEGG
- JUN (Jun proto-oncogene, AP-1 transcription factor subunit): KEGG
- MYC (MYC proto-oncogene, bHLH transcription factor): KEGG

Transcription factor: CLGN (calmegin)
